# ASXL3
Type: protein
Organism: Homo sapiens
Identifier: Q9C0F0
Protein name: Putative Polycomb group protein ASXL3

Curated causal relations that act on it:
1. BAP1 (Ubiquitin carboxyl-terminal hydrolase BAP1) up-regulates the activity of ASXL3 by binding.
  Evidence (PMID 32669118; Homo sapiens, small cell lung cancer cell): We report a critical link between BAP1 complex and BRD4, which is bridged by the physical interaction between ASXL3 and BRD4 in an SCLC subtype (SCLC-A), which expresses a high level of ASCL1. We further showed that ASXL3 functions as an adaptor protein, which directly interacts with BRD4's extra-terminal (ET) domain via a novel BRD4 binding motif (BBM), and maintains chromatin occupancy of BRD4 to active enhancers.